Dienogest and estradiol valerate
KEGG drug D10461
Also called: Natazia (TN)

Properties
- Component: Dienogest, Estradiol valerate

Efficacy
- Contraceptive

Metabolism
- Enzyme: CYP3A

Class
- Metabolizing enzyme substrate
- DG01633  CYP3A/CYP3A4 substrate

Classification
- Anatomical Therapeutic Chemical (ATC) classification > G GENITO URINARY SYSTEM AND SEX HORMONES > G03 SEX HORMONES AND MODULATORS OF THE GENITAL SYSTEM > G03A HORMONAL CONTRACEPTIVES FOR SYSTEMIC USE > G03AB Progestogens and estrogens, sequential preparations > G03AB08 Dienogest and estradiol
- USP drug classification > Contraceptives > Oral Contraceptives Combinations > Dienogest/ Estradiol Valerate
- Drug groups > Metabolizing enzyme substrate > DG01633  CYP3A/CYP3A4 substrate
- New drug approvals in the USA [br08319.html] > New molecular entities and new therapeutic biological products
- New drug approvals in the USA, Europe and Japan [br08328.html] > Approval dates by FDA, EMA and PMDA
- Drug metabolizing enzymes and transporters [br08309.html] > Drug metabolizing enzymes

Comment
- Combination of estrogen and progestin
- ATC code: G03AB08
- Product: D10461<US>

Cross-references
- PubChem: 172232554
